# Biotin sodium salt
KEGG drug D07586
Also called: Medebiotin (TN)

[Properties]
Formula: C10H15N2O3S. Na
Exact mass: 266.0701
Mol weight: 266.2925

[Efficacy]
Supplement (biotin)

[Classification]
Anatomical Therapeutic Chemical (ATC) classification > A ALIMENTARY TRACT AND METABOLISM > A11 VITAMINS > A11H OTHER PLAIN VITAMIN PREPARATIONS > A11HA Other plain vitamin preparations > A11HA05 Biotin

[Comment]
Vitamin B7 (Vitamin H)
ATC code: A11HA05
Chemical structure group: DG00131
Product (DG00131): D00029<JP>

[Cross-references]
PubChem: 51091898
LigandBox: D07586
